HBN1 (SGD:S000007548)
Organism: Saccharomyces cerevisiae S288C
Type: Gene Ontology causal activity model

Annotated activities:
- HBN1 has no recorded biological process [GO_REF:0000015]
Other statements:
- HBN1 (located in cytoplasm) [PMID 14562095]
- HBN1 (located in nucleus) [PMID 14562095]